AQ-256, AQ-270a, AQ-284a biosynthetic gene cluster from Photorhabdus laumondii subsp. laumondii TTO1 (MIBiG BGC0000196)

Organism: Photorhabdus laumondii subsp. laumondii TTO1 (NCBI taxon 243265)
Biosynthetic class: PKS, Type II
Locus: BX470251.1, positions 4897935-4907928. Evidence linking the locus to the compound: Knock-out studies
Annotation: completeness complete, quality questionable.

Compounds
- AQ-256: C14H8O5, 256.0372 Da; SMILES Oc3cccc2C(=O)c1cc(O)cc(O)c1C(=O)c23
- AQ-270a: C15H10O5, 270.0528 Da; SMILES Oc3cccc2C(=O)c1cc(O)cc(OC)c1C(=O)c23
- AQ-284a: C16H12O5, 284.0685 Da; SMILES Oc3cccc2C(=O)c1cc(cc(OC)c1C(=O)c23)OC

Genes, in cluster order
- antI (plu4186, CAE16558.1; 384 aa, - strand). predicted role: biosynthetic, additional; domains Peptidase_S9
- antH (plu4187, CAE16559.1; 480 aa, - strand). predicted role: biosynthetic, additional; domain order Polyketide_cyc - Polyketide_cyc - Polyketide_cyc
- antG (plu4188, CAE16560.1; 515 aa, - strand). predicted role: biosynthetic, additional; amp-binding domain accepting acetic acid, malic acid; domain order AMP-binding
- antF (plu4189, CAE16561.1; 82 aa, - strand). predicted role: biosynthetic, additional; domain order PP-binding
- antE (plu4190, CAE16562.1; 371 aa, - strand). predicted role: biosynthetic, additional; domain order PKS_KS(Modular-KS)
- antD (plu4191, CAE16563.1; 428 aa, - strand). predicted role: biosynthetic, additional; domain order PKS_KS(Iterative-KS)
- antC (plu4192, CAE16564.1; 271 aa, - strand)
- antB (plu4193, CAE16565.1; 237 aa, - strand). predicted role: biosynthetic, additional

References: PMID 17722122